Causal activity model. Organism: Danio rerio.

1. activity of chd2 [mutant phenotype: PMID 39180515]
   is causally upstream of or within action potential initiation [mutant phenotype: PMID 39180515]

Gene products: chd2

Model: Action potential initiation enabled by chd2 Drer